EC 3.4.22.33: fruit bromelain

Reaction catalysed:
- Hydrolysis of proteins with broad specificity for peptide bonds. Bz-Phe-Val-Arg-|-NHMec is a good synthetic substrate, but there is no action on Z-Arg-Arg-|-NHMec (cf. stem bromelain)
Comments:
- From the pineapple plant, Ananas comosus.
- Scarcely inhibited by chicken cystatin.
- Another cysteine endopeptidase, with similar action on small molecule substrates, pinguinain (formerly EC 3.4.99.18), is obtained from the related plant, Bromelia pinguin, but pinguinain differs from fruit bromelain in being inhibited by chicken cystatin.
- Belongs to peptidase family C1.
- Formerly EC 3.4.4.24, EC 3.4.22.4 and EC 3.4.22.5.
Class: Hydrolases (EC 3.-.-.-) > Acting on peptide bonds (peptidases) (EC 3.4.-.-) > Cysteine endopeptidases (EC 3.4.22.-)

Swiss-Prot proteins (1 in 1 organisms):
- Ananas comosus (Pineapple) (Ananas ananas): O23791
